EC 2.7.7.48: RNA-directed RNA polymerase (BRENDA) (part 11 of 17)
Reaction: nucleoside triphosphate + RNAn = diphosphate + RNAn+1

Protein in Cystovirus phi6: expression in Escherichia coli [Butcher 2000]; P2 (P11124) [Laurila 2005, Salgado 2004]; studied in [Paschal 2008]; a complex double-stranded RNA virus of the family Cystoviridae [Nygardas 2009]; a dsRNA bacteriophage of the family Cystoviridae [Sarin 2009]
Natural substrates and products in Cystovirus phi6: nucleoside triphosphate + RNAn -> diphosphate + RNAn+1 (template is RNA, the phi6 polymerase is highly processive and can use either single- or double-stranded RNA as a template and synthesizes a full-length complementary strand of an RNA) [Paschal 2008]; nucleoside triphosphate + RNAn -> diphosphate + RNAn+1 [Sarin 2009]
Substrates and products in Cystovirus phi6: nucleoside triphosphate + RNAn -> diphosphate + RNAn+1 [Butcher 2000, Salgado 2004]; nucleoside triphosphate + RNAn -> diphosphate + RNAn+1 (the polymerase structure is switchable, with a discrete set of contacts stabilizing the initiation-competent form of the enzyme so that relatively modest changes can have-range effects, controlling the switch from the initiation to elongation phase, with premature conformational switching producing a structure that preferentially initiates by back-priming) [Laurila 2005]; construction of a Coxsackie virus B3-specific GFP siRNA pool [Nygardas 2009]; In silico template RNA modelling, overview [Sarin 2009]; nucleoside triphosphate + RNAn -> diphosphate + RNAn+1 (NTPs are ATP, GTP, CTP, and UTP, roles of the negatively charged plough area on the polymerase surface, of the rim of the template tunnel and of the template specificity pocket that is key in the formation of the productive RNA-polymerase binary complex. The positively charged rim of the template tunnel has a significant role in the engagement of highly structured ssRNA molecules, whereas specific interactions further down in the template tunnel promote ssRNA entry to the catalytic site) [Sarin 2009]
Metals and ions in Cystovirus phi6: Mg2+ (activation of the RNA/polymerase complex by the addition of substrate and Mg2+ initiates a single round of reaction within the crystal to form a dead-end complex that partially collapses within the enzyme active site) [Salgado 2004]; Mn2+ [Paschal 2008]
Inhibitors (-) in Cystovirus phi6: Ca2+ [Salgado 2004]
Function in Cystovirus phi6: physiological function (RdRps are unique in that they create dsRNA by initiating polymerization at the 3' end of the substrate) [Paschal 2008]
Variants in Cystovirus phi6: E139Q (site-directed mutagenesis in the plough region) [Sarin 2009]; E165A (site-directed mutagenesis in the plough region) [Sarin 2009]; E165Q (site-directed mutagenesis in the plough region) [Sarin 2009]; E168Q (site-directed mutagenesis in the plough region) [Sarin 2009]; E172Q (site-directed mutagenesis in the plough region) [Sarin 2009]; E634Q (site-directed mutagenesis in the specificity pocket, the mutation to glutamine E634 eliminates this salt bridge without major disruption of the internal packaging within the polymerase) [Sarin 2009]; E652Q (site-directed mutagenesis in the plough region) [Sarin 2009]; K147L (site-directed mutagenesis in the rim of the template tunnel) [Sarin 2009]; K451A (site-directed mutagenesis in the specificity pocket) [Sarin 2009]; K451L (site-directed mutagenesis in the specificity pocket) [Sarin 2009]; K541A (site-directed mutagenesis in the rim of the template tunnel, the mutation reduces both the positive charge as well as the size and shape of the template tunnel rim) [Sarin 2009]; K541L (site-directed mutagenesis in the rim of the template tunnel, the mutation reduces both the positive charge as well as the size and shape of the template tunnel rim) [Sarin 2009]; K627A (site-directed mutagenesis in the rim of the template tunnel) [Sarin 2009]; K627L (site-directed mutagenesis in the rim of the template tunnel) [Sarin 2009]; L628S (site-directed mutagenesis in the specificity pocket) [Sarin 2009]; structure-based mutagenesis of the enzyme, the elongation rates are not compromised by the mutations, while the transcription rates vary, phenotypes, overview [Sarin 2009]; R146L (site-directed mutagenesis in the rim of the template tunnel) [Sarin 2009]; R291K (site-directed mutagenesis in the specificity pocket) [Sarin 2009]; R291S (site-directed mutagenesis in the specificity pocket) [Sarin 2009]; R30A (site-directed mutagenesis in the rim of the template tunnel, the mutation reduces both the positive charge as well as the size and shape of the template tunnel rim) [Sarin 2009]; T633A (site-directed mutagenesis in the specificity pocket) [Sarin 2009]
Subunits in Cystovirus phi6: structure-function analysis, molecular mapping, overview [Sarin 2009]
pH optimum in Cystovirus phi6: 8.9 (assay at) [Paschal 2008]
Temperature optimum in Cystovirus phi6: 32 °C (assay at) [Paschal 2008]
Crystal structure in Cystovirus phi6: cocrystallization of RNA oligonucleotides with the polymerase [Salgado 2004]
Cloning in Cystovirus phi6: overexpression in Escherichia coli [Butcher 2000]; expression of wild-type and muztant enzymes in Escherichia coli strain BL21(DE3) [Sarin 2009]
Application in Cystovirus phi6: synthesis (RdRp from the bacteriophage phi6 can be used to generate dsRNA for RNA interference, RNAi, applications, resulting in in vivo gene silencing. RNA molecules that are radioactively or fluorescently labeled using poly(A) polymerase can be used as probes in a wide variety of applications) [Paschal 2008]; synthesis (the RNA-dependent RNA polymerase of the bacteriophage phi6 is used for synthesis of long double-stranded RNA from a cloned region of the genome of Coxsackie virus B3, i.e. CBV3, a member of the human enterovirus B species, for usage in RNA interference in antiviral experimental therapies and gene function studies, overview. Synthesis of GFP CBV3 siRNA) [Nygardas 2009]
Names used in Cystovirus phi6: RNA-dependent RNA polymerase [Laurila 2005, Salgado 2004, Paschal 2008, Nygardas 2009, Sarin 2009]; phi6 polymerase [Paschal 2008]; RDRP [Paschal 2008, Nygardas 2009, Sarin 2009]; phi6 [Nygardas 2009]

Protein in Zika virus: A0A024B7W1 (genome polyprotein) [Lu 2017]; Q32ZE1 (genome polyprotein) [Konkolova 2020]; studied in [Xu 2017, BRENDA reference 760229]
Natural substrates and products in Zika virus: nucleoside triphosphate + RNAn -> diphosphate + RNAn+1 [Xu 2017]
Substrates and products in Zika virus: nucleoside triphosphate + RNAn -> diphosphate + RNAn+1 (DNA can serve as a template for ZIKV NS5 with an efficiency similar to that of an RNA template. The enzyme (NS5) can utilize single-stranded DNA but not double-stranded DNA as a template or a primer to synthesize RNA. Both full-length NS5 and a truncated NS5 containing the polymerase domain can carry out in vitro RNA-dependent RNA synthesis) [Lu 2017]; ATP + RNAn -> diphosphate + RNAn+1 [Konkolova 2020]; CTP + RNAn -> diphosphate + RNAn+1 [Konkolova 2020]; GTP + RNAn -> diphosphate + RNAn+1 [Konkolova 2020]; UTP + RNAn -> diphosphate + RNAn+1 [Konkolova 2020]
Metals and ions in Zika virus: Mn2+ (Mn2+x02is required for enzymatic activity, while Mg2+x02 is not) [Lu 2017]
Activators (+) in Zika virus: dithiothreitol (10 mM, required to achieve maximal polymerase activity) [Lu 2017]
Inhibitors (-) in Zika virus: 3'-dATP (incorporation of the 3'-deoxynucleotide triphosphate fully prevents extension of a product in the presence of the next correct ribonucleotide) [Lu 2017]; 3'-dCTP (incorporation of the 3'-deoxynucleotide triphosphate fully prevents extension of a product in the presence of the next correct ribonucleotide) [Lu 2017]; 3'-dGTP (incorporation of the 3'-deoxynucleotide triphosphate fully prevents extension of a product in the presence of the next correct ribonucleotide) [Lu 2017]; 3'-dUTP (incorporation of the 3'-deoxynucleotide triphosphate fully prevents extension of a product in the presence of the next correct ribonucleotide) [Lu 2017]; 4'-C-azidocytidine-5'-triphosphate (causes only partial chain termination) [Lu 2017]; beta-D-2'-alpha-deoxy-2'-beta-fluoro-2'-C-methyluridine-5'-triphosphate (causes chain termination after incorporation into nascent RNA) [Lu 2017]; beta-D-2'-beta-C-ethynyl-7-deaza-adenosine-5'-triphosphate (causes chain termination after incorporation into nascent RNA) [Lu 2017]; beta-D-2'-beta-C-ethynyluridine-5'-triphosphate (causes chain termination after incorporation into nascent RNA) [Lu 2017]; beta-D-2'-beta-C-methyladenosine-5'-triphosphate (causes chain termination after incorporation into nascent RNA) [Lu 2017]; beta-D-2'-beta-C-methylcytidine-5'-triphosphate (causes chain termination after incorporation into nascent RNA) [Lu 2017]; beta-D-2'-beta-C-methylguanosine-5'-triphosphate (causes chain termination after incorporation into nascent RNA) [Lu 2017]; beta-D-2'-beta-C-methyluridine-5'-triphosphate (causes chain termination after incorporation into nascent RNA) [Lu 2017]; beta-D-2'-deoxy-2'-alpha-fluoro-2'-beta-C-methylcytidine-5'-triphosphate (causes chain termination after incorporation into nascent RNA) [Lu 2017]; beta-D-2'-deoxy-2'-alpha-fluoro-2'-beta-C-methylguanosine-5'-triphosphate (causes chain termination after incorporation into nascent RNA) [Lu 2017]; imidazole (tolerable at low concentrations, but inhibits at concentrations higher than 25 mM) [Lu 2017]; NaCl (tolerable at low concentrations, but inhibits at concentrations higher than 25 mM) [Lu 2017]; remdesivir triphosphate (remdesivir or its derivatives have the potential to become broad-spectrum antiviral agent effective against many RNA viruses) [Konkolova 2020]; 5-azidomethyl-3-hydroxy-4-hydroxymethyl-pyridine-2-carboxylic acid hydroxyamide (i.e. DMB213. Competitive with natural nucleoside triphosphate substrates) [Xu 2017]; sofosbuvir triphosphate [Xu 2017]
IC50 in Zika virus: 0.00046 mM for beta-D-2'-beta-C-ethynyluridine-5'-triphosphate (pH 7.5, 35°C, measured in the presence of 0.001 mM competing UTP, RNA template) [Lu 2017]; 0.00067 mM for 3'-dUTP (pH 7.5, 35°C, measured in the presence of 0.001 mM competing UTP, RNA template) [Lu 2017]; 0.00578 mM for beta-D-2'-beta-C-methyluridine-5'-triphosphate (pH 7.5, 35°C, measured in the presence of 0.001 mM competing UTP, RNA template) [Lu 2017]; 0.09076 mM for beta-D-2'-alpha-deoxy-2'-beta-fluoro-2'-C-methyluridine-5'-triphosphate (pH 7.5, 35°C, measured in the presence of 0.001 mM competing UTP, RNA template) [Lu 2017]; 0.00136 mM for remdesivir triphosphate (pH and temperature not specified in the publication) [Konkolova 2020]; 0.0052 mM for 5-azidomethyl-3-hydroxy-4-hydroxymethyl-pyridine-2-carboxylic acid hydroxyamide (30°C, pH 6.8) [Xu 2017]; 0.0073 mM for sofosbuvir triphosphate (30°C, pH 6.8) [Xu 2017]
Function in Zika virus: physiological function (Flavivirus replication occurs on the ER and is regulated by many mechanisms and factors. NS5, which consists of a C-terminal RNA-dependent RNA polymerase (RdRp) domain and an N-terminal methyltransferase domain, plays a pivotal role in genome replication and capping. The C-terminal RdRp domain acts as the polymerase for RNA synthesis and cooperates with diverse viral proteins to facilitate productive RNA proliferation within the replication complex. RdRp recognizes the initiation site of the genome via an RdRp-UTR interaction, the interaction between RdRp and NS3 promotes NTPase and helicase activity, and the interaction between the RdRp and the MTase is involved in new RNA synthesis. The RdRp is indispensable for flavivirus replication because of not only its own polymerase activity, but also its interactions with other viral proteins and RNAs, which leads to efficient genomic RNA replication) [BRENDA reference 760229]
Variants in Zika virus: active-site mutation, GDD -> GAA, in amino acid positions 663 to 665 of NS5 causes the complete loss of NS5 polymerase activity [Lu 2017]; S604T (the mutation confers resistance to nucleotide inhibitors, also conferred resistance to sofosbuvir triphosphate but not to 5-azidomethyl-3-hydroxy-4-hydroxymethyl-pyridine-2-carboxylic acid hydroxyamide) [Xu 2017]
Cloning in Zika virus: a codon-optimized cDNA sequence of ZIKV NS5 (amino acids 2522 to 3423; strain H/PF/2013) is synthesized de novo. The ZIKV NS5 polymerase portion is PCR amplified and cloned into a pMal-c5X vector under tac promoter control. Expression in Escherichia coli [Lu 2017]; expression in Escherichia coli [Konkolova 2020]
Names used in Zika virus: NS5 [Lu 2017, Konkolova 2020]; RNA-dependent RNA polymerase [Lu 2017, Konkolova 2020, Xu 2017, BRENDA reference 760229]; RDRP [Konkolova 2020, Xu 2017, BRENDA reference 760229]; NS5 polymerase [Xu 2017]; NS5 (consists of a C-terminal RNA-dependent RNA polymerase domain and an N-terminal methyltransferase domain) [BRENDA reference 760229]

Protein in Foot-and-mouth disease virus: BHK cells infected with [Lazarus 1973]; studied in [Ferrer-Orta 2004, Nayak 2005, Ellingham 2006, Arias 2008, Shatskaya 2013b, Garriga 2013]; i.e. FMDV [Agudo 2008]
Natural substrates and products in Foot-and-mouth disease virus: the initiation of FMDV RNA synthesis is strongly inhibited by 5-fluorouridine triphosphate, and it is also an inhibitor of FMDV RNA elongation, overview [Agudo 2008]; nucleoside triphosphate + RNAn -> diphosphate + RNAn+1 [Garriga 2013]
Substrates and products in Foot-and-mouth disease virus: nucleoside triphosphate + RNAn -> diphosphate + RNAn+1 [Lazarus 1973, Arias 2008]; 5-fluorouridine triphosphate + RNAn -> diphosphate + RNAn+1 (the enzyme incorporates 5-fluorouridine monophosphate during RNA elongation in place of UMP or CMP using homopolymeric and heteropolymeric templates. Incorporation of 5-fluorouridine monophosphate does not prevent chain elongation, and, in some sequence contexts, it favors misincorporations at downstream positions. 5-Fluorouridine monophosphate is incorporated into the nascent RNA and occupies the new 3'-end of the primer at the active site of the enzyme. 5-Fluorouridine monophosphate establishes a Watson and Crick pair with the corresponding acceptor AMP in the template strand and an additional hydrogen bond with Ser304 of the polymerase. Further interactions, similar to those observed with standard nucleotides, contribute also to stabilize 5-fluorouridine monophosphate in the 3'-terminus of the RNA. When present in the template, 5-fluorouridine monophosphate directs the incorporation of AMP and GMP, with ATP being a more effective substrate than GTP. The misincorporation of GMP is 17fold faster opposite 5-fluorouridine than opposite U in the template. But Incorporated 5-fluorouridine monophosphate is not a chain terminator during RNA elongation; product: RNA with incoporated 5-fluorouridine phosphate) [Agudo 2008]; nucleoside triphosphate + RNAn -> diphosphate + RNAn+1 (purified recombinant FMDV 3D is active in polymerization assays using homopolymeric and heteropolymeric primer templates and in binding to RNA) [Agudo 2008]; the conservative lysine residue K369 in motif D is a dynamic element whose position inside the polymerase molecule may determine the velocity of the enzymatic reaction [Shatskaya 2013b]; nucleoside triphosphate + RNAn -> diphosphate + RNAn+1 (rNTP substrate binding structure, multistep model of nucleotide incorporation, overview) [Garriga 2013]
Activators (+) in Foot-and-mouth disease virus: Foot-and-Mouth disease virus 3B1 (acts as primer for RNA synthesis by RNA-dependent RNA polymerase. To act as the primer for positive-strand RNA synthesis, the peptide has to be uridylated to form VpgpU(pU). This reaction is achieved by the RNA-dependent RNA polymerase in the presence of the 3CD precursor plus an internal RNA sequence termed a cis-acting replication element, cre) [Nayak 2005]; Foot-and-Mouth disease virus 3B2 (acts as primer for RNA synthesis by RNA-dependent RNA polymerase. To act as the primer for positive-strand RNA synthesis, the peptide has to be uridylated to form VpgpU(pU). This reaction is achieved by the RNA-dependent RNA polymerase in the presence of the 3CD precursor plus an internal RNA sequence termed a cis-acting replication element, cre) [Nayak 2005]; Foot-and-Mouth disease virus 3B3 (acts as primer for RNA synthesis by RNA-dependent RNA polymerase. To act as the primer for positive-strand RNA synthesis, the peptide has to be uridylated to form VpgpU(pU). This reaction is achieved by the RNA-dependent RNA polymerase in the presence of the 3CD precursor plus an internal RNA sequence termed a cis-acting replication element, cre) [Nayak 2005]; VpgpU(pU) (Foot-and-Mouth disease virus 3B peptides acts as primers for RNA synthesis by RNA-dependent RNA polymerase. To act as the primer for positive-strand RNA synthesis, the peptides have to be uridylated to form VPgpU(pU). This reaction is achieved by the RNA-dependent RNA polymerase in the presence of the 3CD precursor plus an internal RNA sequence termed a cis-acting replication element, cre) [Nayak 2005]
Inhibitors (-) in Foot-and-mouth disease virus: cadaverine [Lazarus 1973]; Polyarginine (strong) [Lazarus 1973]; polylysine (strong) [Lazarus 1973]; Polyornithine (strong) [Lazarus 1973]; putrescine [Lazarus 1973]; spermine [Lazarus 1973]; aptamer F38 (identification and characterization of aptamers to the 3Dpol enzyme (serotype C). Three of these RNA molecules display inhibitory activity in an in vitro UTP incorporation assay) [Ellingham 2006]; aptamer F47 (identification and characterization of aptamers to the 3Dpol enzyme (serotype C). Three of these RNA molecules display inhibitory activity in an in vitro UTP incorporation assay) [Ellingham 2006]; aptamer F52 (identification and characterization of aptamers to the 3Dpol enzyme (serotype C). Three of these RNA molecules display inhibitory activity in an in vitro UTP incorporation assay) [Ellingham 2006]; ribavirin [Arias 2008]; 5-fluorouridine triphosphate (5-fluorouridine triphosphate is a strong competitive inhibitor of VPg uridylylation by FMDV 3D in vitro, versus UTP, FUTP, dTTP, ATP, CTP, or GTP, uridylylation at VPg Tyr3, which is located near the active site of 3D, at the RNA binding cleft of 3D, binding structure from crystal structure, overview. No inhibition with oligoT primers) [Agudo 2008]
Ki in Foot-and-mouth disease virus: 0.000018 mM for aptamer F47 [Ellingham 2006]; 0.000021 mM for aptamer F38 [Ellingham 2006]; 0.000075 mM for aptamer F52 [Ellingham 2006]; kinetics of inhibition of VPg uridylylation, overview [Agudo 2008]
IC50 in Foot-and-mouth disease virus: 0.0000106 mM for aptamer F47 [Ellingham 2006]; 0.0000158 mM for aptamer F38 [Ellingham 2006]; 0.0000164 mM for aptamer F52 [Ellingham 2006]
Function in Foot-and-mouth disease virus: viral enzymes contain unique structure elements on the N-terminus of the molecule that are not common for polymerases of other types. The element that is adjacent to the N-terminus of the subdomain fingers, and is therefore sometimes called the fingertips, interacts with the C-terminal subdomain (thumb), resulting in transformation of the catalytic cavity into the passthrough tunnel. Therefore, this structure is called a closed hand, in contrast to such structures as prokaryotic DNA polymerases or reverse transcriptase in which the catalytic cavity has the shape of an open trough, i.e. the fingers and thumb subdomains are distanced (the structure of an open hand), structural elements of viral rNA polymerases, overview. Formation of the active site by palm conservative elements [Shatskaya 2013b]; overall enzyme structure analysis from crystal structure, PDB ID 1WNE. Structure solution of RdRP-RNA-rNTP complexes, overview [Garriga 2013]; physiological function (role of motif B loop in allosteric regulation of RNA-dependent RNA polymerization activity, allosteric factors regulating B-loop dynamics) [Garriga 2013]
Variants in Foot-and-mouth disease virus: M296I (the mutant exhibits reduced sensitivity to ribavirin) [Arias 2008]
Subunits in Foot-and-mouth disease virus: enzyme domain structure, structure-function relationship, overview [Garriga 2013]
Crystal structure in Foot-and-mouth disease virus: hanging-drop vapour-diffusion method, structure of the enzyme in a free form at 1.9 A resolution and in complex with a template-primer RNA decanucleotide at 3.0 A resolution [Ferrer-Orta 2004]
Cloning in Foot-and-mouth disease virus: expression in Escherichia coli [Ferrer-Orta 2004]; recombinant expression in Escherichia coli [Agudo 2008]
Names used in Foot-and-mouth disease virus: RDRP [Ferrer-Orta 2004, Agudo 2008, Shatskaya 2013b, Garriga 2013]; RNA-dependent RNA polymerase [Ferrer-Orta 2004, Nayak 2005, Arias 2008, Agudo 2008]; 3Dpol [Nayak 2005, Ellingham 2006, Arias 2008]; FMDV 3D [Agudo 2008]

Protein in Solanum lycopersicum: inoculated with potato spindle tuber viroid. In viroid-infected tomato leaf the activity of the host-encoded RdRP is significantly increased. Viroids are not translated into proteins so that they cannot code for a viroid-specific RNA replicase [Schiebel 1993a, Schiebel 1993b]; RdRP (Q9ZR58) [Iyer 2003, Liao 2014]
Substrates and products in Solanum lycopersicum: nucleoside triphosphate + RNAn -> diphosphate + RNAn+1 [Schiebel 1993a, Iyer 2003]; UTP + RNAn -> diphosphate + RNAn+1 [Schiebel 1993a]; nucleoside triphosphate + RNAn -> diphosphate + RNAn+1 (the enzyme catalyzes in vitro the transcription of short single-stranded RNA and DNA molecules into precise complementary RNA copies up to the full length of these templates. The transcription of RNA-oligonicleotide templates and DNA-oligonucleotide templates is equally effective. Differences in transcription efficiency are found to depend on nucleotide sequence rather than on the RNA or DNA nature of the single-stranded nucleic acid. Double-stranded nucleic acids such as poly(A)*poly(U) and a double-stranded DNA 14-mer are not transcribed. The RdRP-directed transcription can be primed. The unprimed transcription starts preferentially at the 3'-terminal nucleotide of the template. The enzyme is capable of adding a single noncomplementary nucleotide to the 3'-terminus of about 50% of the runoff transcripts. AMP is preferred over GMP whereas CMP and UMP are terminally added at very low frequency) [Schiebel 1993b]
Metals and ions in Solanum lycopersicum: K+ (KCl, activity is increased by a factor of about 1.2-1.5 when the final salt concentration is raised to 60 mM by the addition of NaCl, KCl or NH4Cl) [Schiebel 1993a]; Mg2+ (maximal activity at 10 mM magnesium acetate) [Schiebel 1993a]; Mn2+ (optimal activity at 1 mM, 20% of the activity obtained with Mg2+) [Schiebel 1993a]; NaCl (activity is increased by a factor of about 1.2-1.5 when the final salt concentration is raised to 60 mM by the addition of NaCl, KCl or NH4Cl) [Schiebel 1993a]; NH4Cl (activity is increased by a factor of about 1.2-1.5 when the final salt concentration is raised to 60 mM by the addition of NaCl, KCl or NH4Cl) [Schiebel 1993a]
Inhibitors (-) in Solanum lycopersicum: heparin (0.0005 mM, 50% inhibition) [Schiebel 1993a]; KCl (100 mM, slight decrease in activity) [Schiebel 1993a]; NaCl (slight decrease in activity) [Schiebel 1993a]; NEM (0.1 mM, reduces the transcription activity down to 10%) [Schiebel 1993a]; p-Hydroxymercuriphenylsulfonate (0.1 mM, reduces the transcription activity down to 10%) [Schiebel 1993a]; Sodium diphosphate (10 mM, decreases incorporation down to 5%) [Schiebel 1993a]; spermine (1 mM, 50% inhibition) [Schiebel 1993a]
KM in Solanum lycopersicum: the Km-value for the equimolar mixture of ATP, CTP and GTP in presence of 0.02 mM UTP is about 0.035 mM [Schiebel 1993a]; 0.004 mM for UTP (in presence of 0.3 mM each of ATP, CTP and GTP) [Schiebel 1993a]
Specific activity in Solanum lycopersicum: 0.0166 µmol/min/mg [Schiebel 1993a]
Function in Solanum lycopersicum: malfunction (silencing SlRDR1 using virus-induced gene silencing system significantly reduces SlRDR1 expression and tomato defense against tobacco mosaic virus but has no evident effect on alternative oxidase SlAOX1a transcription) [Liao 2014]; metabolism (the salicylic acid-induced viral defense in plants is distinct from the pathways mediating bacterial and fungal defense, which is pathogenesis-related protein-independent but involves an RNA-dependent RNA polymerase 1 (RDR1)-mediated RNA silencing mechanism and/or an alternative oxidase (AOX)-associated defense pathway. As the RDR1-mediated RNA silencing pathway and the AOX-regulated pathway are both involved in the salicylic acid-induced defense against viruses but are independent of pathogenesis-related protein genes, crosstalk between these two antiviral pathways may exist) [Liao 2014]; physiological function (enzyme RDR1 is involved in the AOXmediated defense pathway against tobacco mosaic virus infection and plays a crucial role in enhancing RNA silencing to limit virus systemic spread) [Liao 2014]
Expression in Solanum lycopersicum: up-regulated (tobacco mosaic virus inoculation onto Solanum lycopersicum leaves induces an increase in SlRDR1 gene expression in the upper uninoculated leaves. Expression of alternative oxidase SlAOX1a is more rapidly induced. Application of an exogenous AOX activator on empty vector-silenced control plants greatly induces the accumulation of SlRDR1 and SlAOX1a transcript and reduces tobacco mosaic virus viral RNA accumulation, but failed to have such effects on SlRDR1-silenced plants) [Liao 2014]
Source tissue in Solanum lycopersicum: leaf (leaf inoculated with potato spindle tuber viroid. In viroid-infected tomato leaf the activity of the host-encoded RdRP is significantly increased. Viroids are not translated into proteins so that they cannot code for a viroid-specific RNA replicase) [Schiebel 1993a, Schiebel 1993b]; leaf [Liao 2014]
Variants in Solanum lycopersicum: TMV-induced SlRDR1 expression is blocked by SlAOX1a silencing and enhanced by AOX activator, but SlRDR1 silencing does not influence TMV-induced SlAOX1a activation [Liao 2014]
Subunits in Solanum lycopersicum: monomer (1 * 128000, SDS-PAGE) [Schiebel 1993a]; evolutionary connection between the catalytic subunits of DNA-dependent RNA polymerases and eukaryotic RNA-dependent RNA polymerases. Eukaryotic RNA-dependent RNA polymerases share the catalytic double psi barel domain, containing a signature metal-coordination motif, with the universally conserved beta-subunit of DNA-dependent RNA polymerase [Iyer 2003]
Molecular weight in Solanum lycopersicum: 119000 Da (sucrose density gradient centrifugation) [Schiebel 1993a]; 128000 Da (1 * 128000, SDS-PAGE) [Schiebel 1993a]
pH optimum in Solanum lycopersicum: 7.8 [Schiebel 1993a]
pH range in Solanum lycopersicum: 7-9 (pH 7.0: about 70% of maximal activity, pH 9.0: about 40% of maximal activity) [Schiebel 1993a]
Temperature optimum in Solanum lycopersicum: 37 °C [Schiebel 1993a]
Temperature range in Solanum lycopersicum: 27-37 °C (27°C: about 50% of maximal activity, 37°C: optimum) [Schiebel 1993a]
Storage in Solanum lycopersicum: -20°C, 50% glycerol-containing buffer, activity decreases by about 15% per month [Schiebel 1993a]
Cloning in Solanum lycopersicum: gene RdRP, phylogenetic analysis, quantitative real-time PCR enzyme expression analysis, Agrobacterium-mediated virus infection of Solanum lycopersicum plants into cotyledons [Liao 2014]
Names used in Solanum lycopersicum: plant-encoded RNA-dependent RNA polymerase 1 [Liao 2014]; RDR1 [Liao 2014]; RDRP [Liao 2014]

References:
[Lazarus 1973] Lazarus, L.H.; Itin, A. Activity of Foot-and-mouth disease virus RNA-dependent RNA polymerase in vitro: inhibition by polyamines and poly(amino acid)s (1973), Arch. Biochem. Biophys., 156, 154-160.
[Schiebel 1993a] Schiebel, W.; Haas, B.; Marinkovic, S.; Klanner, A.; Sänger, H.L. RNA-directed RNA polymerase from tomato leaves. I. Purification and physical properties (1993), J. Biol. Chem., 268, 11851-11857.
[Schiebel 1993b] Schiebel, W.; Haas, B.; Marinkovic, S.; Klanner, A.; Sไnger, H.L. RNA-directed RNA polymerase from tomato leaves. II. Catalytic in vitro properties (1993), J. Biol. Chem., 268, 11858-11867.
[Butcher 2000] Butcher, S.J.; Makeyev, E.V.; Grimes, J.M.; Stuart, D.I.; Bamford, D.H. Crystallization and preliminary X-ray crystallographic studies on the Bacteriophage phi6 RNA-dependent RNA polymerase (2000), Acta Crystallogr. Sect. D, 56, 1473-1475.
[Iyer 2003] Iyer, L.M.; Koonin, E.V.; Aravind, L. Evolutionary connection between the catalytic subunits of DNA-dependent RNA polymerases and eukaryotic RNA-dependent RNA polymerases and the origin of RNA polymerases (2003), BMC Struct. Biol., 3, 1-23.
[Ferrer-Orta 2004] Ferrer-Orta, C.; Arias, A.; Perez-Luque, R.; Escarmis, C.; Domingo, E.; Verdaguer, N. Structure of foot-and-mouth disease virus RNA-dependent RNA polymerase and its complex with a template-primer RNA (2004), J. Biol. Chem., 279, 47212-47221.
[Laurila 2005] Laurila, M.R.; Salgado, P.S.; Stuart, D.I.; Grimes, J.M.; Bamford, D.H. Back-priming mode of phi6 RNA-dependent RNA polymerase (2005), J. Gen. Virol., 86, 521-526.
[Nayak 2005] Nayak, A.; Goodfellow, I.G.; Belsham, G.J. Factors required for the uridylylation of the foot-and-mouth disease virus 3B1, 3B2, and 3B3 peptides by the RNA-dependent RNA polymerase (3Dpol) in vitro (2005), J. Virol., 79, 7698-7706.
[Salgado 2004] Salgado, P.S.; Makeyev, E.V.; Butcher, S.J.; Bamford, D.H.; Stuart, D.I.; Grimes, J.M. The structural basis for RNA specificity and Ca2+ inhibition of an RNA-dependent RNA polymerase (2004), Structure, 12, 307-316.
[Ellingham 2006] Ellingham, M.; Bunka, D.H.; Rowlands, D.J.; Stonehouse, N.J. Selection and characterization of RNA aptamers to the RNA-dependent RNA polymerase from foot-and-mouth disease virus (2006), RNA, 12, 1970-1979.
[Arias 2008] Arias, A.; Arnold, J.J.; Sierra, M.; Smidansky, E.; Domingo, E.; Cameron, C.E. Determinants of RNA-dependent RNA polymerase (in)fidelity revealed by kinetic analysis of the polymerase encoded by a foot-and-mouth disease virus mutant with reduced sensitivity to ribavirin (2008), J. Virol., 82, 12346-12355.
[Paschal 2008] Paschal, B.M.; McReynolds, L.A.; Noren, C.J.; Nichols, N.M. RNA polymerases (2008), Curr. Protoc. Mol. Biol., Chapter 3, Unit3.8.
[Nygardas 2009] Nygardas, M.; Vuorinen, T.; Aalto, A.P.; Bamford, D.H.; Hukkanen, V. Inhibition of coxsackievirus B3 and related enteroviruses by antiviral short interfering RNA pools produced using phi6 RNA-dependent RNA polymerase (2009), J. Gen. Virol., 90, 2468-2473.
[Agudo 2008] Agudo, R.; Arias, A.; Pariente, N.; Perales, C.; Escarmis, C.; Jorge, A.; Marina, A.; Domingo, E. Molecular characterization of a dual inhibitory and mutagenic activity of 5-fluorouridine triphosphate on viral RNA synthesis. Implications for lethal mutagenesis (2008), J. Mol. Biol., 382, 652-666.
[Sarin 2009] Sarin, L.P.; Poranen, M.M.; Lehti, N.M.; Ravantti, J.J.; Koivunen, M.R.; Aalto, A.P.; van Dijk, A.A.; Stuart, D.I.; Grimes, J.M.; Bamford, D.H. Insights into the pre-initiation events of bacteriophage phi 6 RNA-dependent RNA polymerase: towards the assembly of a productive binary complex (2009), Nucleic Acids Res., 37, 1182-1192.
[Shatskaya 2013b] Shatskaya, G.S.; Dmitrieva, T.M. Structural organization of viral RNA-dependent RNA polymerases (2013), Biochemistry (Moscow), 78, 231-235.
[Garriga 2013] Garriga, D.; Ferrer-Orta, C.; Querol-Audi, J.; Oliva, B.; Verdaguer, N. Role of motif B loop in allosteric regulation of RNA-dependent RNA polymerization activity (2013), J. Mol. Biol., 425, 2279-2287.
[Liao 2014] Liao, Y.; Liu, Y.; Liang, J.; Wang, W.; Zhou, J.; Xia, X.; Zhou, Y.; Yu, J.; Shi, K. The relationship between the plant-encoded RNA-dependent RNA polymerase 1 and alternative oxidase in tomato basal defense against Tobacco mosaic virus (2014), Planta, 241, 641-650.
[Lu 2017] Lu, G.; Bluemling, G.R.; Collop, P.; Hager, M.; Kuiper, D.; Gurale, B.P.; Painter, G.R.; De La Rosa, A.; Kolykhalov, A.A. Analysis of ribonucleotide 5-triphosphate analogs as potential inhibitors of Zika Virus RNA-dependent RNA polymerase by using nonradioactive polymerase assays (2017), Antimicrob. Agents Chemother., 61, e01967-16 .
[Konkolova 2020] Konkolova, E.; Dejmek, M.; Hrebabecky, H.; Sala, M.; Boeserle, J.; Nencka, R.; Boura, E. Remdesivir triphosphate can efficiently inhibit the RNA-dependent RNA polymerase from various flaviviruses (2020), Antiviral Res., 182, 104899 .
[Xu 2017] Xu, H.T.; Hassounah, S.A.; Colby-Germinario, S.P.; Oliveira, M.; Fogarty, C.; Quan, Y.; Han, Y.; Golubkov, O.; Ibanescu, I.; Brenner, B.; Stranix, B.R.; Wainberg, M.A. Purification of Zika virus RNA-dependent RNA polymerase and its use to identify small-molecule Zika inhibitors (2017), J. Antimicrob. Chemother., 72, 727-734 .
[BRENDA reference 760229] BRENDA reference 760229